Polypeptide chain elongation in Anaplasma marginale (strain Florida)

Class: Protein biosynthesis

Member: Elongation factor P, gene efp (AMF_345), UniProt B9KIA2
  Location: Cytoplasm
  Function: Involved in peptide bond synthesis. Stimulates efficient translation and peptide-bond synthesis on native or reconstituted 70S ribosomes in vitro. Probably functions indirectly by altering the affinity of the ribosome for aminoacyl-tRNA, thus increasing their reactivity as acceptors for peptidyl transferase.
  Evidence for the pathway: by sequence model
